Pathway figure: Actin associated proteins regulate YAP activity
Paper: YAP-Mediated Mechanotransduction in Skeletal Muscle. Martina Fischer, et al. Front Physiol. 2016;7:41. PMC4754448, Figure 1
Automatic matches of the figure's words to Homo sapiens gene names (unchecked): LPA, NF2, MST1, RHO, CTNNB1, LATS1, LATS2, PATJ, AMOT, PTEN, TEAD1, TEAD2, TEAD4, TEAD3

Caption: Actin associated proteins regulate YAP activity. The transcriptional coactivator YAP shuttles into the nucleus, where it activates TEAD mediated gene expression. After phosphorylation by LATS1/2 kinase, YAP binds to 14-3-3 proteins, leading to its cytoplasmic retention and degradation. YAP activity is regulated by the actin cytoskeleton. Actin stress fibers connect to the lamin meshwork in the nucleus via the LINC-complex. Rho GPTases are regulated by GPCR signaling which in turn regulates actin dynamics and YAP activity (dashed lines). Actin-binding proteins, like angiomotin (AMOT) or neurofibromin 2 (NF2/Merlin) are also known to regulate YAP activity, either through LATS or by direct interaction with YAP. Akt, a key regulator of the IGF-1- mTor pathway also binds to actin stress fibers, crosstalks to the Hippo pathway by interacting with MST1/2 and by YAP induced expression of a microRNA (miR-29) which inhibits the inhibition of Akt by targeting PTEN.
